Organism: Homo sapiens

Complexes listed under this subunit:
- [this subunit], GRB14 [PDB; PDB:2auh]
- [this subunit] x2, PTPN1 x2 [PDB; PDB:2b4s]
- A6XGL2 x4, [this subunit] x2 [PDB; PDB:6pxv, PDB:6pxw]
- INS-IGF2, INS, [this subunit] x2 [PDB; PDB:7yq3, PDB:7yq5, PDB:7yq4, PDB:8guy]
- IGF2 x4, [this subunit] x2 [PDB; PDB:8u4e, PDB:8u4c, PDB:8vjc, PDB:8ysz, PDB:8vjb]
- IGF1 x2, [this subunit] x2 [PDB; PDB:8xjs, PDB:8x2m, PDB:8x06, PDB:8xkr, PDB:8xk1, PDB:8xkm]
- [this subunit] x2 [PDB; PDB:3eta, PDB:4ibm, PDB:9jhs, PDB:9jf9, PDB:8u4b, PDB:9jfd, PDB:2hr7, PDB:7u6d]
- INS x2, [this subunit] x2 [PDB; PDB:7pg0, PDB:4oga, PDB:3w11, PDB:7mqo, PDB:7pg3, PDB:7mqs, PDB:7bw7, PDB:7pg4]

Subunit: INSR